MNXR193668: reaction in the MetaNetX namespace

Reaction: H(+) [side 1] + ADP [side 1] + alpha-D-glucosyl-(1->3)-N,N'-diacetyl-alpha-D-bacillosaminyl-diphospho-di-trans,octa-cis-undecaprenol [side 2] + phosphate [side 1] = ATP [side 1] + alpha-D-glucosyl-(1->3)-N,N'-diacetyl-alpha-D-bacillosaminyl-diphospho-di-trans,octa-cis-undecaprenol [side 1] + H2O [side 1]
Mass and charge balanced. Transport between compartments.
Compounds:
- H(+) (MNXM1; mnx:PROTON), H, charge 1, SMILES [H+]
- ADP (MNXM40333; chebi:456216), C10H12N5O10P2, charge -3, SMILES NC1=NC=NC2=C1N=CN2[C@@H]1O[C@H](COP(=O)([O-])OP(=O)([O-])[O-])[C@@H](O)[C@H]1O
- alpha-D-glucosyl-(1->3)-N,N'-diacetyl-alpha-D-bacillosaminyl-diphospho-di-trans,octa-cis-undecaprenol (MNXM97559; metacycM:CPD-14297), C71H116N2O16P2, charge -2, SMILES CC(=O)N[C@H]1[C@@H](OP(=O)([O-])OP(=O)([O-])OC/C=C(/C)CC/C=C(/C)CC/C=C(/C)CC/C=C(/C)CC/C=C(/C)CC/C=C(/C)CC/C=C(/C)CC/C=C(\C)CC/C=C(\C)CC/C=C(\C)CCC=C(C)C)O[C@H](C)[C@@H](NC(C)=O)[C@@H]1O[C@H]1O[C@H](CO)[C@@H](O)[C@H](O)[C@H]1O
- phosphate (MNXM9; chebi:43474), HO4P, charge -2, SMILES [H]OP(=O)([O-])[O-]
- ATP (MNXM3; chebi:30616), C10H12N5O13P3, charge -4, SMILES NC1=NC=NC2=C1N=CN2[C@@H]1O[C@H](COP(=O)([O-])OP(=O)([O-])OP(=O)([O-])[O-])[C@@H](O)[C@H]1O
- H2O (WATER; mnx:WATER), H2O, charge 0, SMILES [H]O[H]
EC numbers: 7.5.2

The same reaction in each source database:
- MetaCyc RXN-22111: ATP [inside] + alpha-D-glucosyl-(1->3)-N,N'-diacetyl-alpha-D-bacillosaminyl-diphospho-di-trans,octa-cis-undecaprenol [inside] + H2O [inside] => ADP [inside] + phosphate [inside] + alpha-D-glucosyl-(1->3)-N,N'-diacetyl-alpha-D-bacillosaminyl-diphospho-di-trans,octa-cis-undecaprenol [outside] + H+ [inside]
